Target: PFN2
Organism: Homo sapiens
Identifier: P35080
Protein name: Profilin-2

Regulation collected from pathway and interaction resources:
- ROCK1 (Rho-associated protein kinase 1) activates PFN2 [HPRD, PhosphoPoint, SPIKE; PMID 14517206]
- Signalling regulators without a cited paper, each activates PFN2: DIAPH1, DIAPH2 [Wang]
- Signalling regulators without a cited paper, each acts on PFN2: TRIM24 [PhosphoPoint]
- AR (Androgen receptor) regulates transcription of PFN2 [HTRIdb; PMID 20610535]
- E2F4 (Transcription factor E2F4) regulates transcription of PFN2 [HTRIdb; PMID 17531812]
- Binding partners, no direction known: ACTB [HINT, HPRD, SPIKE, Wang; PMID 33961781, 35271311, 10600384, 16189514]; ACTG1 [HINT, HPRD, SPIKE, Wang; PMID 35271311, 16169070]; CFAP263 [HPRD, SPIKE; PMID 16169070, 17145710]; DDX11 [HPRD, SPIKE; PMID 16169070]; DLST [HPRD, SPIKE; PMID 16169070]; EEF1A1 [HPRD, SPIKE; PMID 16169070]; EVL [HINT, HPRD, SPIKE; PMID 10945997, 33961781, 16189514]; FLT3LG [HPRD, SPIKE; PMID 16169070]; GOLGB1 [HPRD, Lit-BM-17, SPIKE; PMID 16169070]; HTT [HPRD, IntAct, Lit-BM-17, SPIKE; PMID 15383276, 32814053, 16713569]; IK [HPRD, SPIKE; PMID 16169070]; IVNS1ABP [HPRD, SPIKE; PMID 16169070]; NDUFB8 [HPRD, SPIKE; PMID 16169070]; PFN2 [HINT, HPRD; PMID 10600384]; PLAUR [HPRD, SPIKE; PMID 16169070]; PTPRS [HPRD, SPIKE; PMID 16169070]; RAP1GAP [HPRD, SPIKE; PMID 16169070]; RNF146 [HPRD, SPIKE; PMID 16169070]; RPS10 [HPRD, SPIKE; PMID 16169070]; SEPTIN5 [HPRD, SPIKE; PMID 16169070]; SGTA [HPRD, SPIKE; PMID 16169070]; TERF1 [HPRD, SPIKE; PMID 16169070]; VASP [HINT, HPRD, Lit-BM-17, SPIKE; PMID 10882740, 33961781, 7737110, 16189514]; WDR33 [HPRD, SPIKE; PMID 16169070]

Intercellular roles and location: intracellular